MNXR156888: Exchange reaction for losartan in intestinal lumen

Reaction: losartan [side 1] = losartan [side 2]
Mass and charge balanced. Transport between compartments.
Compounds:
- losartan (MNXM1108372; chebi:6541), C22H23ClN6O, charge 0, SMILES CCCCC1=NC(Cl)=C(CO)N1CC1=CC=C(C2=CC=CC=C2C2=NN=NN2)C=C1

The same reaction in each source database:
- BiGG EX_lstn_e (Exchange reaction for losartan in intestinal lumen): Losartan [model boundary] = Losartan [extracellular]
- BiGG LSTNitr: Losartan [endoplasmic reticulum] = Losartan [cytosol]
- BiGG LSTNtd (Uptake of losartan via diffusion into enterocytes): Losartan [cytosol] = Losartan [extracellular]
- VMH LSTNitr: Losartan [cytosol] => Losartan [endoplasmic reticulum]
- VMH LSTNtd: Losartan [extracellular] => Losartan [cytosol]
- VMH LSTNte: Losartan [cytosol] => Losartan [extracellular]
- VMH LSTNtepp: Losartan [cytosol] => Losartan [periplasm]
- VMH LSTNtex: Losartan [extracellular] => Losartan [periplasm]
